Reaction: H2O + NADP+ + Acetate + 3beta-Hydroxyandrost-5-en-17-one <-> H+ + NADPH + O2 + 17alpha-Hydroxypregnenolone (SABIO-RK)